Reaction: D-glucose (MNXM1364061) = 1,3-beta-Glucan (MNXM90673) + H2O (WATER)
Not balanced or not checked.

The same reaction in each source database:
- ModelSEED: H2O + 1,3-beta-Glucan = D-Glucose

Names: R06204; Endo-1,3-beta-glucan glucohydrase; Exo-1,3-beta-glucan glucohydrase; 13BGHe; glucan endo-1,3-beta-D-glucosidase
EC numbers: 3.2.1.39 (glucan endo-1,3-beta-D-glucosidase)
Source identifiers: ModelSEED rxn09611, ModelSEED rxn39070
MetaNetX MNXR136108
